MNXR157573: Galactolipid galactosyltransferase(20:5(5Z,8Z,11Z,14Z,17Z)/16:2(9Z,12Z))

Reaction: 1,2-Diacyl-sn-glycerol(18:1(9Z)/16:2(9Z,12Z)) (MNXM1091542) + Digalactosyl-diacylglycerol(20:5(5Z,8Z,11Z,14Z,17Z)/16:2(9Z,12Z)) (MNXM1092846) = 1,2-Diacyl-3-O-galactosyl-sn-glycerol(18:1(9Z)/16:2(9Z,12Z)) (MNXM1093374) + 1,2-Diacyl-3-O-galactosyl-sn-glycerol(20:5(5Z,8Z,11Z,14Z,17Z)/16:2(9Z,12Z)) (MNXM1093379)
Not balanced or not checked.

The same reaction in each source database:
- BiGG GGGT_EPA_HDDE_11_h (Galactolipid galactosyltransferase(20:5(5Z,8Z,11Z,14Z,17Z)/16:2(9Z,12Z))): Digalactosyl-diacylglycerol(20:5(5Z,8Z,11Z,14Z,17Z)/16:2(9Z,12Z)) + 1,2-Diacyl-sn-glycerol(18:1(9Z)/16:2(9Z,12Z)) = 1,2-Diacyl-3-O-galactosyl-sn-glycerol(18:1(9Z)/16:2(9Z,12Z)) + 1,2-Diacyl-3-O-galactosyl-sn-glycerol(20:5(5Z,8Z,11Z,14Z,17Z)/16:2(9Z,12Z))
